phosphoglycerate mutase (2,3-diphosphoglycerate-dependent)
Rhea reaction RHEA:15901 (part 1 of 4)

Enzyme classification: EC 5.4.2.11, phosphoglycerate mutase (2,3-diphosphoglycerate-dependent); EC 5.4.2.12, phosphoglycerate mutase (2,3-diphosphoglycerate-independent)
Equation: (2R)-2-phosphoglycerate = (2R)-3-phosphoglycerate
Left side:
- (2R)-2-phosphoglycerate [2-phosphonato-D-glycerate(3−)]: CHEBI:58289; formula C3H4O7P, charge -3; SMILES O=C([O-])[C@@H](CO)OP(=O)([O-])[O-]
Right side:
- (2R)-3-phosphoglycerate [3-phosphonato-D-glycerate(3−)]: CHEBI:58272; formula C3H4O7P, charge -3; SMILES O=C([O-])[C@H](O)COP(=O)([O-])[O-]
Reaction SMILES (left to right): O=C([O-])[C@@H](CO)OP(=O)([O-])[O-]>>O=C([O-])[C@H](O)COP(=O)([O-])[O-]
Status: approved, chemically balanced.
Gene Ontology function: GO:0004619 phosphoglycerate mutase activity
Cross-references: Reactome R-HSA-71445.6; Reactome R-HSA-71654.6; EcoCyc 3PGAREARR-RXN; MetaCyc 3PGAREARR-RXN; KEGG R01518

Enzymes curated in Swiss-Prot (846 proteins, 688 organisms):
- Arabidopsis thaliana (Mouse-ear cress): gpmA2, 2,3-bisphosphoglycerate-dependent phosphoglycerate mutase 2 (F4I8M8; by sequence model); PGM1, 2,3-bisphosphoglycerate-independent phosphoglycerate mutase 1 (O04499; experimental; PMID:21813794); gpmA1, 2,3-bisphosphoglycerate-dependent phosphoglycerate mutase 1 (Q9LM13; by sequence model); PGM2, Probable 2,3-bisphosphoglycerate-independent phosphoglycerate mutase 2 (Q9M9K1; experimental; PMID:21813794)
- Bacillus anthracis: gpmA, 2,3-bisphosphoglycerate-dependent phosphoglycerate mutase (Q6KSL4; by sequence model); gpmI, 2,3-bisphosphoglycerate-independent phosphoglycerate mutase (Q81X77; experimental; PMID:17085493)
- Brugia malayi (Filarial nematode worm): ipgm-1, 2,3-bisphosphoglycerate-independent phosphoglycerate mutase (Q4VWF8; experimental; PMID:15234973, PMID:17897734)
- Caenorhabditis elegans: ipgm-1, 2,3-bisphosphoglycerate-independent phosphoglycerate mutase (G5EFZ1; experimental; PMID:15234973, PMID:17897734)
- Escherichia coli (strain K12): gpmB, Probable phosphoglycerate mutase GpmB (P0A7A2; by sequence model); gpmI, 2,3-bisphosphoglycerate-independent phosphoglycerate mutase (P37689; experimental; PMID:10437801); gpmA, 2,3-bisphosphoglycerate-dependent phosphoglycerate mutase (P62707; experimental; PMID:10437801)
- Geobacillus stearothermophilus (Bacillus stearothermophilus): gpmI, 2,3-bisphosphoglycerate-independent phosphoglycerate mutase (Q9X519; experimental; PMID:10388626)
- Homo sapiens (Human): BPGM, Bisphosphoglycerate mutase (P07738; experimental; PMID:21045285); PGAM2, Phosphoglycerate mutase 2 (P15259; physiological direction left-to-right and right-to-left; by similarity); PGAM1, Phosphoglycerate mutase 1 (P18669; physiological direction left-to-right and right-to-left; experimental; PMID:23653202); PGAM4, Probable phosphoglycerate mutase 4 (Q8N0Y7; physiological direction left-to-right and right-to-left; by similarity)
- Methanocaldococcus jannaschii (strain ATCC 43067 / DSM 2661 / JAL-1 / JCM 10045 / NBRC 100440) (Methanococcus jannaschii): apgM1, 2,3-bisphosphoglycerate-independent phosphoglycerate mutase 1 (Q59007; experimental; PMID:12062435, PMID:12076796); apgM2, 2,3-bisphosphoglycerate-independent phosphoglycerate mutase 2 (Q60326; experimental; PMID:12062435)
- Mycobacterium tuberculosis (strain ATCC 25618 / H37Rv): gpmA, 2,3-bisphosphoglycerate-dependent phosphoglycerate mutase (P9WIC9; by sequence model); PE_PGRS11, PE-PGRS family protein PE_PGRS11 (Q79FW5; experimental; PMID:20558725)
- Onchocerca volvulus: ipgm-1, 2,3-bisphosphoglycerate-independent phosphoglycerate mutase (I6LDA6; experimental; PMID:17897734)
- Pseudomonas syringae pv. tomato (strain ATCC BAA-871 / DC3000): gpmI, 2,3-bisphosphoglycerate-independent phosphoglycerate mutase (P52832; experimental; PMID:7896694)
- Pyrococcus furiosus (strain ATCC 43587 / DSM 3638 / JCM 8422 / Vc1): apgM, 2,3-bisphosphoglycerate-independent phosphoglycerate mutase (P58814; experimental; PMID:12076796)
- Saccharomyces cerevisiae (strain ATCC 204508 / S288c) (Baker's yeast): GPM1, Phosphoglycerate mutase 1 (P00950; experimental; PMID:1386023); GPM2, Phosphoglycerate mutase 2 (Q12008); GPM3, Phosphoglycerate mutase 3 (Q12326)
- Schistosoma mansoni (Blood fluke): Smp_096760, 2,3-bisphosphoglycerate-dependent phosphoglycerate mutase (G4VJD5; experimental; PMID:36083036)
- Trypanosoma brucei brucei (strain 927/4 GUTat10.1): PGAM, 2,3-bisphosphoglycerate-independent phosphoglycerate mutase (Q38AH1; physiological direction left-to-right and right-to-left; experimental; PMID:10691985, PMID:11682175, PMID:21993954, PMID:22458781, PMID:17024352)
- Acaryochloris marina (strain MBIC 11017): gpmI, 2,3-bisphosphoglycerate-independent phosphoglycerate mutase (B0CA77; by sequence model)
- Acetivibrio thermocellus (strain ATCC 27405 / DSM 1237 / JCM 9322 / NBRC 103400 / NCIMB 10682 / NRRL B-4536 / VPI 7372) (Clostridium thermocellum): gpmI, 2,3-bisphosphoglycerate-independent phosphoglycerate mutase (A3DBQ2; by sequence model)
- Acholeplasma laidlawii (strain PG-8A): gpmI, 2,3-bisphosphoglycerate-independent phosphoglycerate mutase (A9NF91; by sequence model)
- Acidovorax ebreus (strain TPSY) (Diaphorobacter sp. (strain TPSY)): gpmA, 2,3-bisphosphoglycerate-dependent phosphoglycerate mutase (B9MEZ2; by sequence model)
- Acidovorax sp. (strain JS42): gpmA, 2,3-bisphosphoglycerate-dependent phosphoglycerate mutase (A1WBJ3; by sequence model)
- Acinetobacter baylyi (strain ATCC 33305 / BD413 / ADP1): gpmI, 2,3-bisphosphoglycerate-independent phosphoglycerate mutase (Q6FFD5; by sequence model)
- Actinobacillus pleuropneumoniae serotype 3 (strain JL03): gpmA, 2,3-bisphosphoglycerate-dependent phosphoglycerate mutase (B0BPB3; by sequence model)
- Actinobacillus pleuropneumoniae serotype 5b (strain L20): gpmA, 2,3-bisphosphoglycerate-dependent phosphoglycerate mutase (A3N0J2; by sequence model)
- Actinobacillus pleuropneumoniae serotype 7 (strain AP76): gpmA, 2,3-bisphosphoglycerate-dependent phosphoglycerate mutase (B3H1G9; by sequence model)
- Actinobacillus succinogenes (strain ATCC 55618 / DSM 22257 / CCUG 43843 / 130Z): gpmA, 2,3-bisphosphoglycerate-dependent phosphoglycerate mutase (A6VLV0; by sequence model)
- Aeromonas salmonicida (strain A449): gpmI, 2,3-bisphosphoglycerate-independent phosphoglycerate mutase (A4ST23; by sequence model)
- Aeropyrum pernix (strain ATCC 700893 / DSM 11879 / JCM 9820 / NBRC 100138 / K1): apgM, 2,3-bisphosphoglycerate-independent phosphoglycerate mutase (Q9YBI2; by sequence model)
- Afipia carboxidovorans (strain ATCC 49405 / DSM 1227 / KCTC 32145 / OM5) (Oligotropha carboxidovorans): gpmA, 2,3-bisphosphoglycerate-dependent phosphoglycerate mutase (B6JCI9; by sequence model)
- Agrobacterium fabrum (strain C58 / ATCC 33970) (Agrobacterium tumefaciens (strain C58)): gpmI, 2,3-bisphosphoglycerate-independent phosphoglycerate mutase (Q8UAA5; by sequence model)
- Akkermansia muciniphila (strain ATCC BAA-835 / DSM 22959 / JCM 33894 / BCRC 81048 / CCUG 64013 / CIP 107961 / Muc): gpmI, 2,3-bisphosphoglycerate-independent phosphoglycerate mutase (B2UMU5; by sequence model)
- Albidiferax ferrireducens (strain ATCC BAA-621 / DSM 15236 / T118) (Rhodoferax ferrireducens): gpmA, 2,3-bisphosphoglycerate-dependent phosphoglycerate mutase (Q21YW0; by sequence model)
- Aliarcobacter butzleri (strain RM4018) (Arcobacter butzleri): gpmI, 2,3-bisphosphoglycerate-independent phosphoglycerate mutase (A8EW05; by sequence model)
- Aliivibrio fischeri (strain ATCC 700601 / ES114) (Vibrio fischeri): gpmI, 2,3-bisphosphoglycerate-independent phosphoglycerate mutase (Q5E8E9; by sequence model)
- Aliivibrio fischeri (strain MJ11) (Vibrio fischeri): gpmI, 2,3-bisphosphoglycerate-independent phosphoglycerate mutase (B5FFX7; by sequence model)
- Alkalilimnicola ehrlichii (strain ATCC BAA-1101 / DSM 17681 / MLHE-1): gpmA, 2,3-bisphosphoglycerate-dependent phosphoglycerate mutase (Q0A915; by sequence model)
- Alteromonas mediterranea (strain DSM 17117 / CIP 110805 / LMG 28347 / Deep ecotype): gpmA1, 2,3-bisphosphoglycerate-dependent phosphoglycerate mutase (B4RZM6; by sequence model)
- Anaplasma marginale (strain St. Maries): gpmI, 2,3-bisphosphoglycerate-independent phosphoglycerate mutase (Q5PAE9; by sequence model)
- Anaplasma phagocytophilum (strain HZ): gpmI, 2,3-bisphosphoglycerate-independent phosphoglycerate mutase (Q2GKV7; by sequence model)
- Antithamnion sp. (Red alga): gpmI, 2,3-bisphosphoglycerate-independent phosphoglycerate mutase (Q06464; by sequence model)
- Aquifex aeolicus (strain VF5): apgM, Probable 2,3-bisphosphoglycerate-independent phosphoglycerate mutase (O66820; by sequence model)
- Archaeoglobus fulgidus (strain ATCC 49558 / DSM 4304 / JCM 9628 / NBRC 100126 / VC-16): apgM1, 2,3-bisphosphoglycerate-independent phosphoglycerate mutase 1 (O28523); apgM2, 2,3-bisphosphoglycerate-independent phosphoglycerate mutase 2 (O28847)
- Aromatoleum aromaticum (strain DSM 19018 / LMG 30748 / EbN1) (Azoarcus sp. (strain EbN1)): gpmA, 2,3-bisphosphoglycerate-dependent phosphoglycerate mutase (Q5P7N4; by sequence model)
- Arthrobacter sp. (strain FB24): gpmA, 2,3-bisphosphoglycerate-dependent phosphoglycerate mutase (A0JSU9; by sequence model)
- Aster yellows witches'-broom phytoplasma (strain AYWB): gpmI, 2,3-bisphosphoglycerate-independent phosphoglycerate mutase (Q2NJ40; by sequence model)
- Azoarcus olearius: gpmA, 2,3-bisphosphoglycerate-dependent phosphoglycerate mutase (A1K9B9; by sequence model)
- Azorhizobium caulinodans (strain ATCC 43989 / DSM 5975 / JCM 20966 / LMG 6465 / NBRC 14845 / NCIMB 13405 / ORS 571): gpmA, 2,3-bisphosphoglycerate-dependent phosphoglycerate mutase (A8IGZ9; by sequence model)
- Bacillus anthracis (strain A0248): gpmA, 2,3-bisphosphoglycerate-dependent phosphoglycerate mutase (C3PAW8; by sequence model)
- Bacillus anthracis (strain CDC 684 / NRRL 3495): gpmA, 2,3-bisphosphoglycerate-dependent phosphoglycerate mutase (C3LIE5; by sequence model)
- Bacillus cereus (strain 03BB102): gpmA, 2,3-bisphosphoglycerate-dependent phosphoglycerate mutase (C1EUQ5; by sequence model)
- Bacillus cereus (strain AH187): gpmA, 2,3-bisphosphoglycerate-dependent phosphoglycerate mutase (B7HS46; by sequence model)
- Bacillus cereus (strain AH820): gpmA, 2,3-bisphosphoglycerate-dependent phosphoglycerate mutase (B7JPK2; by sequence model)
- Bacillus cereus (strain ATCC 10987 / NRS 248): gpmI, 2,3-bisphosphoglycerate-independent phosphoglycerate mutase (Q72XY4; by sequence model); gpmA2, 2,3-bisphosphoglycerate-dependent phosphoglycerate mutase 2 (Q732Z5; by sequence model); gpmA1, 2,3-bisphosphoglycerate-dependent phosphoglycerate mutase 1 (Q737X5; by sequence model)
- Bacillus cereus (strain ATCC 14579 / DSM 31 / CCUG 7414 / JCM 2152 / NBRC 15305 / NCIMB 9373 / NCTC 2599 / NRRL B-3711): gpmI, 2,3-bisphosphoglycerate-independent phosphoglycerate mutase (Q815K7; by sequence model); gpmA, 2,3-bisphosphoglycerate-dependent phosphoglycerate mutase (Q81DD2; by sequence model)
- Bacillus cereus (strain B4264): gpmA, 2,3-bisphosphoglycerate-dependent phosphoglycerate mutase (B7H7P4; by sequence model)
- Bacillus cereus (strain G9842): gpmA, 2,3-bisphosphoglycerate-dependent phosphoglycerate mutase (B7IX37; by sequence model)
- Bacillus cereus (strain Q1): gpmA, 2,3-bisphosphoglycerate-dependent phosphoglycerate mutase (B9J102; by sequence model)
- Bacillus cereus (strain ZK / E33L): gpmI, 2,3-bisphosphoglycerate-independent phosphoglycerate mutase (Q631M1; by sequence model); gpmA, 2,3-bisphosphoglycerate-dependent phosphoglycerate mutase (Q63B92; by sequence model)
- Bacillus cytotoxicus (strain DSM 22905 / CIP 110041 / 391-98 / NVH 391-98): gpmA, 2,3-bisphosphoglycerate-dependent phosphoglycerate mutase (A7GPN5; by sequence model); gpmI, 2,3-bisphosphoglycerate-independent phosphoglycerate mutase (A7GUR8; by sequence model)
- Bacillus licheniformis (strain ATCC 14580 / DSM 13 / JCM 2505 / CCUG 7422 / NBRC 12200 / NCIMB 9375 / NCTC 10341 / NRRL NRS-1264 / Gibson 46): gpmI, 2,3-bisphosphoglycerate-independent phosphoglycerate mutase (Q65EN1; by sequence model)
- Bacillus mycoides (strain KBAB4) (Bacillus weihenstephanensis): gpmA, 2,3-bisphosphoglycerate-dependent phosphoglycerate mutase (A9VFW9; by sequence model)
- Bacillus pumilus (strain SAFR-032): gpmI, 2,3-bisphosphoglycerate-independent phosphoglycerate mutase (A8FHJ1; by sequence model)
- Bacillus subtilis (strain 168): gpmI, 2,3-bisphosphoglycerate-independent phosphoglycerate mutase (P39773; by sequence model)
- Bacillus thuringiensis (strain Al Hakam): gpmA, 2,3-bisphosphoglycerate-dependent phosphoglycerate mutase (A0RE96; by sequence model); gpmI, 2,3-bisphosphoglycerate-independent phosphoglycerate mutase (A0RKS4; by sequence model)
- Bacillus thuringiensis subsp. konkukian (strain 97-27): gpmI, 2,3-bisphosphoglycerate-independent phosphoglycerate mutase (Q6HBF2; by sequence model); gpmA, 2,3-bisphosphoglycerate-dependent phosphoglycerate mutase (Q6HIL9; by sequence model)
- Bacillus velezensis (strain DSM 23117 / BGSC 10A6 / LMG 26770 / FZB42) (Bacillus amyloliquefaciens subsp. plantarum): gpmI, 2,3-bisphosphoglycerate-independent phosphoglycerate mutase (A7Z8Y2; by sequence model)
- Bacteroides fragilis (strain ATCC 25285 / DSM 2151 / CCUG 4856 / JCM 11019 / LMG 10263 / NCTC 9343 / Onslow / VPI 2553 / EN-2): gpmA, 2,3-bisphosphoglycerate-dependent phosphoglycerate mutase (Q5LAT7; by sequence model); gpmI, 2,3-bisphosphoglycerate-independent phosphoglycerate mutase (Q5LIL0; by sequence model)
- Bacteroides fragilis (strain YCH46): gpmA, 2,3-bisphosphoglycerate-dependent phosphoglycerate mutase (Q64R85; by sequence model); gpmI, 2,3-bisphosphoglycerate-independent phosphoglycerate mutase (Q64ZN5; by sequence model)
- Bacteroides thetaiotaomicron (strain ATCC 29148 / DSM 2079 / JCM 5827 / CCUG 10774 / NCTC 10582 / VPI-5482 / E50): gpmI, 2,3-bisphosphoglycerate-independent phosphoglycerate mutase (Q8A287; by sequence model); gpmA2, 2,3-bisphosphoglycerate-dependent phosphoglycerate mutase 2 (Q8A765; by sequence model); gpmA1, 2,3-bisphosphoglycerate-dependent phosphoglycerate mutase 1 (Q8A8R2; by sequence model)
- Bartonella bacilliformis (strain ATCC 35685 / KC583 / Herrer 020/F12,63): gpmA, 2,3-bisphosphoglycerate-dependent phosphoglycerate mutase (A1UTM4; by sequence model)
- Bartonella henselae (strain ATCC 49882 / DSM 28221 / CCUG 30454 / Houston 1) (Rochalimaea henselae): gpmA, 2,3-bisphosphoglycerate-dependent phosphoglycerate mutase (Q8L1Z7; by sequence model)
- Bartonella quintana (strain Toulouse) (Rochalimaea quintana): gpmA, 2,3-bisphosphoglycerate-dependent phosphoglycerate mutase (Q6FZ12; by sequence model)
- Bartonella tribocorum (strain DSM 28219 / CCUG 45778 / CIP 105476 / IBS 506): gpmA, 2,3-bisphosphoglycerate-dependent phosphoglycerate mutase (A9IXE7; by sequence model)
- Baumannia cicadellinicola subsp. Homalodisca coagulata: gpmA, 2,3-bisphosphoglycerate-dependent phosphoglycerate mutase (Q1LTL3; by sequence model)
- Bdellovibrio bacteriovorus (strain ATCC 15356 / DSM 50701 / NCIMB 9529 / HD100): gpmA, 2,3-bisphosphoglycerate-dependent phosphoglycerate mutase (Q6MJP3; by sequence model)
- Beijerinckia indica subsp. indica (strain ATCC 9039 / DSM 1715 / NCIMB 8712): gpmA, 2,3-bisphosphoglycerate-dependent phosphoglycerate mutase (B2IEV6; by sequence model)
- Bifidobacterium longum (strain DJO10A): gpmA, 2,3-bisphosphoglycerate-dependent phosphoglycerate mutase (B3DQI6; by sequence model)
- Bifidobacterium longum (strain NCC 2705): gpmA, 2,3-bisphosphoglycerate-dependent phosphoglycerate mutase (P59159; by sequence model)
- Bifidobacterium longum subsp. infantis (strain ATCC 15697 / DSM 20088 / JCM 1222 / NCTC 11817 / S12): gpmA, 2,3-bisphosphoglycerate-dependent phosphoglycerate mutase (B7GUR7; by sequence model)
- Blochmanniella floridana: gpmA, 2,3-bisphosphoglycerate-dependent phosphoglycerate mutase (Q7VR80; by sequence model)
- Blochmanniella pennsylvanica (strain BPEN): gpmA, 2,3-bisphosphoglycerate-dependent phosphoglycerate mutase (Q492W5; by sequence model)
- Bordetella avium (strain 197N): gpmA, 2,3-bisphosphoglycerate-dependent phosphoglycerate mutase (Q2L0A6; by sequence model)
- Bordetella bronchiseptica (strain ATCC BAA-588 / NCTC 13252 / RB50) (Alcaligenes bronchisepticus): gpmA, 2,3-bisphosphoglycerate-dependent phosphoglycerate mutase (Q7WQN2; by sequence model)
- Bordetella parapertussis (strain 12822 / ATCC BAA-587 / NCTC 13253): gpmA, 2,3-bisphosphoglycerate-dependent phosphoglycerate mutase (Q7W1Q6; by sequence model)
- Bordetella pertussis (strain Tohama I / ATCC BAA-589 / NCTC 13251): gpmA, 2,3-bisphosphoglycerate-dependent phosphoglycerate mutase (Q7VS43; by sequence model)
- Bordetella petrii (strain ATCC BAA-461 / DSM 12804 / CCUG 43448 / CIP 107267 / Se-1111R): gpmA, 2,3-bisphosphoglycerate-dependent phosphoglycerate mutase (A9IFJ0; by sequence model)
- Borrelia duttonii (strain Ly): gpmA, 2,3-bisphosphoglycerate-dependent phosphoglycerate mutase (B5RMK4; by sequence model)
- Borrelia garinii subsp. bavariensis (strain ATCC BAA-2496 / DSM 23469 / PBi) (Borreliella bavariensis): gpmA, 2,3-bisphosphoglycerate-dependent phosphoglycerate mutase (Q660L2; by sequence model)
- Borrelia hermsii (strain HS1 / DAH): gpmA, 2,3-bisphosphoglycerate-dependent phosphoglycerate mutase (B2S101; by sequence model)
- Borrelia recurrentis (strain A1): gpmA, 2,3-bisphosphoglycerate-dependent phosphoglycerate mutase (B5RQ00; by sequence model)
- Borrelia turicatae (strain 91E135): gpmA, 2,3-bisphosphoglycerate-dependent phosphoglycerate mutase (A1R083; by sequence model)
- Borreliella afzelii (strain PKo) (Borrelia afzelii): gpmA, 2,3-bisphosphoglycerate-dependent phosphoglycerate mutase (Q0SMJ5; by sequence model)
- Borreliella burgdorferi (strain ATCC 35210 / DSM 4680 / CIP 102532 / B31) (Borrelia burgdorferi): gpmA, 2,3-bisphosphoglycerate-dependent phosphoglycerate mutase (O51602; by sequence model)
- Borreliella burgdorferi (strain ZS7) (Borrelia burgdorferi): gpmA, 2,3-bisphosphoglycerate-dependent phosphoglycerate mutase (B7J2L3; by sequence model)
- Bos taurus (Bovine): PGAM2, Phosphoglycerate mutase 2 (Q32KV0; physiological direction left-to-right and right-to-left; by similarity); PGAM1, Phosphoglycerate mutase 1 (Q3SZ62; physiological direction left-to-right and right-to-left; by similarity); BPGM, Bisphosphoglycerate mutase (Q3T014; by similarity)
- Brachyspira hyodysenteriae (strain ATCC 49526 / WA1): gpmA, 2,3-bisphosphoglycerate-dependent phosphoglycerate mutase (C0QV47; by sequence model)
- Bradyrhizobium diazoefficiens (strain JCM 10833 / BCRC 13528 / IAM 13628 / NBRC 14792 / USDA 110): gpmA, 2,3-bisphosphoglycerate-dependent phosphoglycerate mutase (Q89WK1; by sequence model)
- Bradyrhizobium sp. (strain BTAi1 / ATCC BAA-1182): gpmA, 2,3-bisphosphoglycerate-dependent phosphoglycerate mutase (A5E8K1; by sequence model)
- Bradyrhizobium sp. (strain ORS 278): gpmA, 2,3-bisphosphoglycerate-dependent phosphoglycerate mutase (A4YJP8; by sequence model)
- Brucella abortus (strain 2308): gpmA, 2,3-bisphosphoglycerate-dependent phosphoglycerate mutase (Q2YJN6; by sequence model)
- Brucella abortus (strain S19): gpmA, 2,3-bisphosphoglycerate-dependent phosphoglycerate mutase (B2SC37; by sequence model)
- Brucella abortus biovar 1 (strain 9-941): gpmA, 2,3-bisphosphoglycerate-dependent phosphoglycerate mutase (Q576R3; by sequence model)
- Brucella anthropi (strain ATCC 49188 / DSM 6882 / CCUG 24695 / JCM 21032 / LMG 3331 / NBRC 15819 / NCTC 12168 / Alc 37) (Ochrobactrum anthropi): gpmA, 2,3-bisphosphoglycerate-dependent phosphoglycerate mutase (A6WYJ2; by sequence model)
- Brucella canis (strain ATCC 23365 / NCTC 10854 / RM-666): gpmA, 2,3-bisphosphoglycerate-dependent phosphoglycerate mutase (A9MCX8; by sequence model)
- Brucella melitensis biotype 1 (strain ATCC 23456 / CCUG 17765 / NCTC 10094 / 16M): gpmA, 2,3-bisphosphoglycerate-dependent phosphoglycerate mutase (Q8YDC9; by sequence model)
- Brucella melitensis biotype 2 (strain ATCC 23457): gpmA, 2,3-bisphosphoglycerate-dependent phosphoglycerate mutase (C0RMJ1; by sequence model)
- Brucella ovis (strain ATCC 25840 / 63/290 / NCTC 10512): gpmA, 2,3-bisphosphoglycerate-dependent phosphoglycerate mutase (A5VVV5; by sequence model)
- Brucella suis (strain ATCC 23445 / NCTC 10510): gpmA, 2,3-bisphosphoglycerate-dependent phosphoglycerate mutase (A9WW62; by sequence model)
- Brucella suis biovar 1 (strain 1330): gpmA, 2,3-bisphosphoglycerate-dependent phosphoglycerate mutase (P59160; by sequence model)
- Buchnera aphidicola subsp. Acyrthosiphon pisum (strain 5A): gpmA, 2,3-bisphosphoglycerate-dependent phosphoglycerate mutase (B8D995; by sequence model)
- Buchnera aphidicola subsp. Acyrthosiphon pisum (strain APS) (Acyrthosiphon pisum symbiotic bacterium): gpmA, 2,3-bisphosphoglycerate-dependent phosphoglycerate mutase (P57390; by sequence model)
- Buchnera aphidicola subsp. Acyrthosiphon pisum (strain Tuc7): gpmA, 2,3-bisphosphoglycerate-dependent phosphoglycerate mutase (B8D7J7; by sequence model)
- Buchnera aphidicola subsp. Baizongia pistaciae (strain Bp): gpmA, 2,3-bisphosphoglycerate-dependent phosphoglycerate mutase (Q89AJ4; by sequence model)
- Buchnera aphidicola subsp. Cinara cedri (strain Cc): gpmA, 2,3-bisphosphoglycerate-dependent phosphoglycerate mutase (Q057P1; by sequence model)
- Buchnera aphidicola subsp. Schizaphis graminum (strain Sg): gpmA, 2,3-bisphosphoglycerate-dependent phosphoglycerate mutase (Q8K9N1; by sequence model)
- Burkholderia ambifaria (strain ATCC BAA-244 / DSM 16087 / CCUG 44356 / LMG 19182 / AMMD) (Burkholderia cepacia (strain AMMD)): gpmA, 2,3-bisphosphoglycerate-dependent phosphoglycerate mutase (Q0BBK5; by sequence model)
- Burkholderia ambifaria (strain MC40-6): gpmA, 2,3-bisphosphoglycerate-dependent phosphoglycerate mutase (B1YNA6; by sequence model)
- Burkholderia cenocepacia (strain ATCC BAA-245 / DSM 16553 / LMG 16656 / NCTC 13227 / J2315 / CF5610) (Burkholderia cepacia (strain J2315)): gpmA, 2,3-bisphosphoglycerate-dependent phosphoglycerate mutase (B4EA64; by sequence model)
- Burkholderia lata (strain ATCC 17760 / DSM 23089 / LMG 22485 / NCIMB 9086 / R18194 / 383): gpmA, 2,3-bisphosphoglycerate-dependent phosphoglycerate mutase (Q39CN6; by sequence model)
- Burkholderia mallei (strain ATCC 23344): gpmA, 2,3-bisphosphoglycerate-dependent phosphoglycerate mutase (Q62F43; by sequence model)
- Burkholderia mallei (strain NCTC 10229): gpmA, 2,3-bisphosphoglycerate-dependent phosphoglycerate mutase (A2S625; by sequence model)
- Burkholderia mallei (strain NCTC 10247): gpmA, 2,3-bisphosphoglycerate-dependent phosphoglycerate mutase (A3MQ23; by sequence model)
- Burkholderia mallei (strain SAVP1): gpmA, 2,3-bisphosphoglycerate-dependent phosphoglycerate mutase (A1UZX9; by sequence model)
- Burkholderia orbicola (strain MC0-3): gpmA, 2,3-bisphosphoglycerate-dependent phosphoglycerate mutase (B1JZ61; by sequence model)
- Burkholderia pseudomallei (strain 1106a): gpmA, 2,3-bisphosphoglycerate-dependent phosphoglycerate mutase (A3NR09; by sequence model)
- Burkholderia pseudomallei (strain 1710b): gpmA, 2,3-bisphosphoglycerate-dependent phosphoglycerate mutase (Q3JWH7; by sequence model)
- Burkholderia pseudomallei (strain 668): gpmA, 2,3-bisphosphoglycerate-dependent phosphoglycerate mutase (A3N5B0; by sequence model)
- Burkholderia pseudomallei (strain K96243): gpmA, 2,3-bisphosphoglycerate-dependent phosphoglycerate mutase (Q63XU7; by sequence model)
- Burkholderia thailandensis (strain ATCC 700388 / DSM 13276 / CCUG 48851 / CIP 106301 / E264): gpmA, 2,3-bisphosphoglycerate-dependent phosphoglycerate mutase (Q2T1H5; by sequence model)
- Burkholderia vietnamiensis (strain G4 / LMG 22486) (Burkholderia cepacia (strain R1808)): gpmA, 2,3-bisphosphoglycerate-dependent phosphoglycerate mutase (A4JI45; by sequence model)
- Caldanaerobacter subterraneus subsp. tengcongensis (strain DSM 15242 / JCM 11007 / NBRC 100824 / MB4) (Thermoanaerobacter tengcongensis): gpmA, 2,3-bisphosphoglycerate-dependent phosphoglycerate mutase (Q8R7C8; by sequence model)
- Campylobacter jejuni (strain RM1221): gpmI, 2,3-bisphosphoglycerate-independent phosphoglycerate mutase (Q5HW32; by sequence model)
- Campylobacter jejuni subsp. doylei (strain ATCC BAA-1458 / RM4099 / 269.97): gpmI, 2,3-bisphosphoglycerate-independent phosphoglycerate mutase (A7H4U3; by sequence model)
- Campylobacter jejuni subsp. jejuni serotype O:2 (strain ATCC 700819 / NCTC 11168): gpmI, 2,3-bisphosphoglycerate-independent phosphoglycerate mutase (Q9PI71; by sequence model)
- Campylobacter jejuni subsp. jejuni serotype O:23/36 (strain 81-176): gpmI, 2,3-bisphosphoglycerate-independent phosphoglycerate mutase (A1VYF1; by sequence model)
- Campylobacter jejuni subsp. jejuni serotype O:6 (strain 81116 / NCTC 11828): gpmI, 2,3-bisphosphoglycerate-independent phosphoglycerate mutase (A8FKM1; by sequence model)
- Candida albicans (strain SC5314 / ATCC MYA-2876) (Yeast): GPM1, Phosphoglycerate mutase (P82612)
- Caulobacter sp. (strain K31): gpmA, 2,3-bisphosphoglycerate-dependent phosphoglycerate mutase (B0SY17; by sequence model)
- Caulobacter vibrioides (strain ATCC 19089 / CIP 103742 / CB 15) (Caulobacter crescentus): gpmA, 2,3-bisphosphoglycerate-dependent phosphoglycerate mutase (Q9A634; by sequence model)
- Caulobacter vibrioides (strain NA1000 / CB15N) (Caulobacter crescentus): gpmA, 2,3-bisphosphoglycerate-dependent phosphoglycerate mutase (B8GYN6; by sequence model)
- Cellvibrio japonicus (strain Ueda107) (Pseudomonas fluorescens subsp. cellulosa): gpmI, 2,3-bisphosphoglycerate-independent phosphoglycerate mutase (B3PGV8; by sequence model)
- Cereibacter sphaeroides (strain ATCC 17023 / DSM 158 / JCM 6121 / CCUG 31486 / LMG 2827 / NBRC 12203 / NCIMB 8253 / ATH 2.4.1.) (Rhodobacter sphaeroides): gpmI, 2,3-bisphosphoglycerate-independent phosphoglycerate mutase (Q3IZB8; by sequence model)
- Cereibacter sphaeroides (strain ATCC 17025 / ATH 2.4.3) (Rhodobacter sphaeroides): gpmI, 2,3-bisphosphoglycerate-independent phosphoglycerate mutase (A4WWV3; by sequence model)
- Cereibacter sphaeroides (strain ATCC 17029 / ATH 2.4.9) (Rhodobacter sphaeroides): gpmI, 2,3-bisphosphoglycerate-independent phosphoglycerate mutase (A3PMX9; by sequence model)
- Cereibacter sphaeroides (strain KD131 / KCTC 12085) (Rhodobacter sphaeroides): gpmI, 2,3-bisphosphoglycerate-independent phosphoglycerate mutase (B9KN62; by sequence model)
- Chelativorans sp. (strain BNC1): gpmA, 2,3-bisphosphoglycerate-dependent phosphoglycerate mutase (Q11CB5; by sequence model)
- Chlamydia abortus (strain DSM 27085 / S26/3) (Chlamydophila abortus): gpmA, 2,3-bisphosphoglycerate-dependent phosphoglycerate mutase (Q5L4Y3; by sequence model)
- Chlamydia caviae (strain ATCC VR-813 / DSM 19441 / 03DC25 / GPIC) (Chlamydophila caviae): gpmA, 2,3-bisphosphoglycerate-dependent phosphoglycerate mutase (Q821N6; by sequence model)
- Chlamydia felis (strain Fe/C-56) (Chlamydophila felis): gpmA, 2,3-bisphosphoglycerate-dependent phosphoglycerate mutase (Q256A6; by sequence model)
- Chlamydia muridarum (strain MoPn / Nigg): gpmA, 2,3-bisphosphoglycerate-dependent phosphoglycerate mutase (Q9PLK4; by sequence model)
- Chlamydia pneumoniae (Chlamydophila pneumoniae): gpmA, 2,3-bisphosphoglycerate-dependent phosphoglycerate mutase (Q9Z743; by sequence model)
- Chlamydia trachomatis serovar A (strain ATCC VR-571B / DSM 19440 / HAR-13): gpmA, 2,3-bisphosphoglycerate-dependent phosphoglycerate mutase (Q3KKX2; by sequence model)
- Chlamydia trachomatis serovar D (strain ATCC VR-885 / DSM 19411 / UW-3/Cx): gpmA, 2,3-bisphosphoglycerate-dependent phosphoglycerate mutase (O84727; by sequence model)
- Chlamydia trachomatis serovar L2 (strain ATCC VR-902B / DSM 19102 / 434/Bu): gpmA, 2,3-bisphosphoglycerate-dependent phosphoglycerate mutase (B0B8U8; by sequence model)
- Chlamydia trachomatis serovar L2b (strain UCH-1/proctitis): gpmA, 2,3-bisphosphoglycerate-dependent phosphoglycerate mutase (B0BAH7; by sequence model)
- Chlorobaculum parvum (strain DSM 263 / NCIMB 8327) (Chlorobium vibrioforme subsp. thiosulfatophilum): gpmA, 2,3-bisphosphoglycerate-dependent phosphoglycerate mutase (B3QPN8; by sequence model)
- Chlorobaculum tepidum (strain ATCC 49652 / DSM 12025 / NBRC 103806 / TLS) (Chlorobium tepidum): gpmA, 2,3-bisphosphoglycerate-dependent phosphoglycerate mutase (Q8KFC8; by sequence model)
- Chlorobium chlorochromatii (strain CaD3): gpmA, 2,3-bisphosphoglycerate-dependent phosphoglycerate mutase (Q3AU60; by sequence model)
- Chlorobium limicola (strain DSM 245 / NBRC 103803 / 6330): gpmA, 2,3-bisphosphoglycerate-dependent phosphoglycerate mutase (B3EFK8; by sequence model)
- Chlorobium luteolum (strain DSM 273 / BCRC 81028 / 2530) (Pelodictyon luteolum): gpmA, 2,3-bisphosphoglycerate-dependent phosphoglycerate mutase (Q3B5J2; by sequence model)
- Chlorobium phaeobacteroides (strain BS1): gpmA, 2,3-bisphosphoglycerate-dependent phosphoglycerate mutase (B3EN99; by sequence model)
- Chlorobium phaeobacteroides (strain DSM 266 / SMG 266 / 2430): gpmA, 2,3-bisphosphoglycerate-dependent phosphoglycerate mutase (A1BE55; by sequence model)
- Chlorobium phaeovibrioides (strain DSM 265 / 1930) (Prosthecochloris vibrioformis (strain DSM 265)): gpmA, 2,3-bisphosphoglycerate-dependent phosphoglycerate mutase (A4SDM0; by sequence model)
- Chloroflexus aggregans (strain MD-66 / DSM 9485): gpmI, 2,3-bisphosphoglycerate-independent phosphoglycerate mutase (B8GBF7; by sequence model)
- Chloroflexus aurantiacus (strain ATCC 29364 / DSM 637 / Y-400-fl): gpmI, 2,3-bisphosphoglycerate-independent phosphoglycerate mutase (B9LBA2; by sequence model)
- Chloroflexus aurantiacus (strain ATCC 29366 / DSM 635 / J-10-fl): gpmI, 2,3-bisphosphoglycerate-independent phosphoglycerate mutase (A9WJ95; by sequence model)
- Chloroherpeton thalassium (strain ATCC 35110 / GB-78): gpmA, 2,3-bisphosphoglycerate-dependent phosphoglycerate mutase (B3QVL0; by sequence model)
- Chromobacterium violaceum (strain ATCC 12472 / DSM 30191 / JCM 1249 / CCUG 213 / NBRC 12614 / NCIMB 9131 / NCTC 9757 / MK): gpmI, 2,3-bisphosphoglycerate-independent phosphoglycerate mutase (Q7NSR8; by sequence model)
- Chromohalobacter israelensis (strain ATCC BAA-138 / DSM 3043 / CIP 106854 / NCIMB 13768 / 1H11) (Chromohalobacter salexigens): gpmI, 2,3-bisphosphoglycerate-independent phosphoglycerate mutase (Q1R1J7; by sequence model)
- Citrifermentans bemidjiense (strain ATCC BAA-1014 / DSM 16622 / JCM 12645 / Bem) (Geobacter bemidjiensis): gpmA, 2,3-bisphosphoglycerate-dependent phosphoglycerate mutase (B5EC38; by sequence model)
- Citrobacter koseri (strain ATCC BAA-895 / CDC 4225-83 / SGSC4696): gpmA, 2,3-bisphosphoglycerate-dependent phosphoglycerate mutase (A8AJ40; by sequence model); gpmB, Probable phosphoglycerate mutase GpmB (A8ALW1; by sequence model)
- Clavibacter michiganensis subsp. michiganensis (strain NCPPB 382): gpmA, 2,3-bisphosphoglycerate-dependent phosphoglycerate mutase (A5CTZ0; by sequence model)
- Clavibacter sepedonicus (Clavibacter michiganensis subsp. sepedonicus): gpmA, 2,3-bisphosphoglycerate-dependent phosphoglycerate mutase (B0RAW4; by sequence model)
- Clostridioides difficile (strain 630) (Peptoclostridium difficile): gpmI, 2,3-bisphosphoglycerate-independent phosphoglycerate mutase (Q181T7; by sequence model)
- Clostridium acetobutylicum (strain ATCC 824 / DSM 792 / JCM 1419 / IAM 19013 / LMG 5710 / NBRC 13948 / NRRL B-527 / VKM B-1787 / 2291 / W): gpmA, 2,3-bisphosphoglycerate-dependent phosphoglycerate mutase (Q97FJ6; by sequence model); gpmI, 2,3-bisphosphoglycerate-independent phosphoglycerate mutase (Q97L53; by sequence model)
